MNXR161440: Phospholipid: diacylglycerol acyltransferase (16:1(9Z)/14:0/18:2(9Z,12Z))

Reaction: 1,2-Diacyl-sn-glycerol(16:1(9Z)/14:0) + Phosphatidylcholine(18:2(9Z,12Z)/18:2(9Z,12Z)) = 1-18:2(9Z,12Z)-2-lysophosphatidylcholine + Triacylglycerol (16:1(9Z)/14:0/18:2(9Z,12Z))
Not balanced or not checked.
Compounds:
- 1,2-Diacyl-sn-glycerol(16:1(9Z)/14:0) (MNXM1091519; biggM:12dgr1619Z140)
- Phosphatidylcholine(18:2(9Z,12Z)/18:2(9Z,12Z)) (MNXM1093777; biggM:pc182_9_12)
- 1-18:2(9Z,12Z)-2-lysophosphatidylcholine (MNXM1091653; biggM:1agpc182)
- Triacylglycerol (16:1(9Z)/14:0/18:2(9Z,12Z)) (MNXM1094188; biggM:tag1619Z140182n6)

The same reaction in each source database:
- BiGG PLDAGAT_HDE_MYRS_LNA_PC_5_c (Phospholipid: diacylglycerol acyltransferase (16:1(9Z)/14:0/18:2(9Z,12Z))): 1-18:2(9Z,12Z)-2-lysophosphatidylcholine + Triacylglycerol (16:1(9Z)/14:0/18:2(9Z,12Z)) = 1,2-Diacyl-sn-glycerol(16:1(9Z)/14:0) + Phosphatidylcholine(18:2(9Z,12Z)/18:2(9Z,12Z))
